(R)-pantothenate biosynthesis in Salmonella agona (strain SL483)

Class: Cofactor biosynthesis

Sub-pathway: (R)-pantoate from 3-methyl-2-oxobutanoate
Step 1 of 2: 3-methyl-2-oxobutanoate hydroxymethyltransferase, gene panB (SeAg_B0216), UniProt B5F833, EC 2.1.2.11
  (6R)-5,10-methylene-5,6,7,8-tetrahydrofolate + 3-methyl-2-oxobutanoate + H2O = 2-dehydropantoate + (6S)-5,6,7,8-tetrahydrofolate [RHEA:11824]
  Cofactors: Mg(2+)
  Location: Cytoplasm
  Evidence for the pathway: by sequence model

Sub-pathway: beta-alanine from L-aspartate
Step 1 of 1: Aspartate 1-decarboxylase, gene panD (SeAg_B0214), UniProt B5F831, EC 4.1.1.11
  L-aspartate + H(+) = beta-alanine + CO2 [RHEA:19497]
  Cofactors: pyruvate
  Location: Cytoplasm
  Evidence for the pathway: by sequence model

Sub-pathway: (R)-pantothenate from (R)-pantoate and beta-alanine
Step 1 of 1: Pantothenate synthetase, gene panC (SeAg_B0215), UniProt B5F832, EC 6.3.2.1
  (R)-pantoate + beta-alanine + ATP = (R)-pantothenate + AMP + diphosphate + H(+) [RHEA:10912]
  Location: Cytoplasm
  Evidence for the pathway: by sequence model
